Organism: Streptococcus pneumoniae serotype 4 (strain ATCC BAA-334 / TIGR4)

Regulator: Arginine repressor, gene argR (SP_2077), UniProt P0A2Y2
  Location: Cytoplasm
  Function: Regulates arginine biosynthesis genes.

Sub-pathway: carbamoyl phosphate from bicarbonate
Step 1 of 1: Carbamoyl phosphate synthase small chain, gene carA (SP_1276), UniProt P63733, EC 6.3.5.5
  hydrogencarbonate + L-glutamine + 2 ATP + H2O = carbamoyl phosphate + L-glutamate + 2 ADP + phosphate + 2 H(+) [RHEA:18633]
  L-glutamine + H2O = L-glutamate + NH4(+) [RHEA:15889]
  Function: Small subunit of the glutamine-dependent carbamoyl phosphate synthetase (CPSase). CPSase catalyzes the formation of carbamoyl phosphate from the ammonia moiety of glutamine, carbonate, and phosphate donated by ATP, constituting the first step of 2 biosynthetic pathways, one leading to arginine and/or urea and the other to pyrimidine nucleotides. The small subunit (glutamine amidotransferase) binds and cleaves glutamine to supply the large subunit with the substrate ammonia.
  Evidence for the pathway: by sequence model
Step 1 of 1: Carbamoyl phosphate synthase large chain, gene carB (SP_1275), UniProt Q97QE4, EC 6.3.4.16, 6.3.5.5
  hydrogencarbonate + L-glutamine + 2 ATP + H2O = carbamoyl phosphate + L-glutamate + 2 ADP + phosphate + 2 H(+) [RHEA:18633]
  hydrogencarbonate + NH4(+) + 2 ATP = carbamoyl phosphate + 2 ADP + phosphate + 2 H(+) [RHEA:18029]
  Cofactors: Mg(2+), Mn(2+)
  Evidence for the pathway: by sequence model

Pathway: L-arginine biosynthesis (amino-acid biosynthesis) in Streptococcus pneumoniae serotype 4 (strain ATCC BAA-334 / TIGR4).
